Pathway figure: Schematic illustration summarizing apoptotic signaling through the death receptor pathway and the mitochondrial pathway
Paper: Notochordal cell disappearance and modes of apoptotic cell death in a rat tail static compression-induced disc degeneration model. Takashi Yurube, et al. Arthritis Res Ther. 2014;16(1):R31-R31. PMC3979117, F1
Text mining of the figure suggests these Homo sapiens genes: FAS, BAD, BID, MDM2, MDM4, SIRT1

Caption: Schematic illustration summarizing apoptotic signaling through the death receptor pathway and the mitochondrial pathway. The death receptor pathway is initiated by extrinsic signals such as the binding of death-inducing ligands (for example, Fas ligand (FasL)), to cell-surface receptors (for example, Fas). This complex cleaves the pro-form of initiator caspase-8, followed by direct or indirect (via the mitochondrial signaling loop) cleavage of the pro-form of effector caspase-3. The mitochondrial pathway is initiated by intrinsic signals (for example, DNA damage). DNA damage acetylates p53, which is deacetylated by the silent mating-type information regulation 2 homolog 1 (SIRT1). DNA damage phosphorylates p53 by dissociation of the complex of p53 and its negative regulators, murine double minutes 2 (Mdm2) and 4 (Mdm4). The p53 phosphorylation at serine 46 induces p53-regulated apoptosis-inducing protein 1 (p53AIP1) expression. p53AIP1 interacts with B-cell lymphoma 2 (Bcl-2). Imbalanced Bcl-2 family members (such as proapoptotic Bcl-2-associated X protein (Bax), Bcl-2-associated agonist of cell death (Bad), and BH3-interacting domain death agonist (Bid) and antiapoptotic Bcl-2), induce mitochondrial membrane permeabilization, cytochrome c release, and cleavage of the pro-form of initiator caspase-9 followed by caspase-3 cleavage, resulting in apoptosis.
